5-formyl-3-hydroxy-2-methylpyidine-4-carboxylate (cpd25536) in ModelSEED biochemistry

formula C8H6NO4, charge -1, mass 183.0; SMILES Cc1[nH+]cc(C=O)c(C(=O)[O-])c1[O-]; InChIKey JTWNWNJMNSJYDL-UHFFFAOYSA-M

Synonyms: 5-formyl-3-hydroxy-2-methylpyidine-4-carboxylic acid; 5-formyl-3-hydroxy-2-methylpyridine-4-carboxylate; 5-formyl-3-hydroxy-2-methylpyridine-4-carboxylic acid; FHMPC

MetaCyc CPD-9026

Formed in:
- 4-Pyridoxate => 2 H+ + 5-formyl-3-hydroxy-2-methylpyidine-4-carboxylate (rxn25130)
- NAD + 4-Pyridoxate <=> NADH + H+ + 5-formyl-3-hydroxy-2-methylpyidine-4-carboxylate (rxn42455)
- 4-Pyridoxate + Acceptor <=> 5-formyl-3-hydroxy-2-methylpyidine-4-carboxylate + Donor-H2 (rxn46994, EC 1.1.99.42)
Consumed in:
- H2O + 5-formyl-3-hydroxy-2-methylpyidine-4-carboxylate => 3 H+ + 3-Hydroxy-2-methylpyridine-4,5-dicarboxylate (rxn25129)
- H2O + NAD + 5-formyl-3-hydroxy-2-methylpyidine-4-carboxylate => NADH + 2 H+ + 3-Hydroxy-2-methylpyridine-4,5-dicarboxylate (rxn45069, EC 1.2.1.100)